Technetium Tc-99m tetrofosmin Drug Metabolism (SMP0130594, PW132262)

Organism: Homo sapiens
Category: Metabolite Pathway / Metabolic

Description
Technetium Tc-99m tetrofosmin is a drug that is not metabolized by the human body as determined by current research and biotransformer analysis. Technetium Tc-99m tetrofosmin passes through the liver and is then excreted from the body mainly through the kidney.

Proteins
Solute carrier organic anion transporter family member 1B1 (SLCO1B1, Q9Y6L6)

Compounds and other labels in the diagram
Liver

References
PMID 29126136, PMID 10358072, PMID 10601278, PMID 10644574